# LIPF (Gastric triacylglycerol lipase, P07098), Homo sapiens

Lipid metabolism enzyme curated in SwissLipids (SLP:000000524). Curated reactions: 2.

- 1,2,3-tri-(9Z-octadecenoyl)-sn-glycerol + H2O => 1,2-di-(9Z-octadecenoyl)-sn-glycerol + (9Z)-octadecenoate + H+ [RHEA:39932]
- H2O + 1,2,3-trioctanoylglycerol => octanoate + 1,2-dioctanoyl-sn-glycerol + H+ [RHEA:40048]